Kinetic measurements of one enzymatic reaction
Mycobacterium tuberculosis: mycothione reductase (EC 1.8.1.15), mtr (P9WHH3). Source: Expression, purification, and characterization of Mycobacterium tuberculosis mycothione reductase (PMID 10512639).
  forward direction; cofactor FAD; rate law Michaelis-Menten; recombinant; pH 7.6; concentration(Desmyoinositol mycothione) 0.0008 M, Km(thio-NADH) 9e-05 ± 2e-05 M

Reaction: H+ + thio-NADH + Desmyoinositol mycothione <-> thio-NAD+ + 2 Desmyoinositol mycothiol (SABIO-RK)